Figure 4. Putative oxalate synthesis pathway in oxalate-rich plants
Oxalate synthesis pathways that contribute to oxalate accumulation in leaves of bitter dock (Rumex obtusifolius L.) differ between day and night. Wakana Sakuma, et al. Plant Biotechnol (Tokyo). 2026 Mar 25;43(1). PMC13170793, F0

Figure 4. Putative oxalate synthesis pathway in oxalate-rich plants
